Inhibition, NADH-ubiquinone oxidoreductase  (complex I) leads to Decreased, mitochondrial oxidative phosphorylation
Key event relationship 1940, AOP-Wiki
Upstream event: Inhibition, NADH-ubiquinone oxidoreductase  (complex I)
Downstream event: Decreased, mitochondrial oxidative phosphorylation

Part of:
- Mitochondrial complex inhibition leading to liver injury (AOP 273)